Lineage relationships of cells originating in the otocyst
Regulation of cell fate and patterning in the developing mammalian cochlea. Matthew W Kelley, et al. Curr Opin Otolaryngol Head Neck Surg. ;17(5):381-387. PMC2894618, Figure 2

Lineage relationships of cells originating in the otocyst. Cells within the otocyst have three broad fates, Prosensory Cell, Non-sensory cell, or Neuroblast. As discussed in the text, Sox2 actually plays a role in the specification of both the Prosensory and Neuroblast lineages. Prosensory cells then make a secondary choice between Hair Cell and Supporting Cell fates, with activation of Fgfr1 by Fgf20 positively influencing the hair cell fate, leading to activation of Atoh1. In contrast, Sox2 acts as an inhibitor of the hair cell fate at this decision point, probably at least in some cells through activation of Prox1. For the particular case of pillar cells, developing inner hair cells express Fgf8 which activates Fgfr3 in adjacent progenitors, leading to an inhibition of the hair cell fate and an induction of the pillar cell fate in those cells. Finally, the hedgehog signaling pathway acts to prevent at least some Non-Sensory Cells from spontaneously switching into the Prosensory lineage.

Text mining of the figure suggests these Homo sapiens genes: SOX2, FGFR1, FGF20, GLI3, SHH, ATOH1, PROX1, FGF8, FGFR3, HEY2
